# ATP synthase subunit beta (atpD, b3732, UniProt P0ABB4); also called ATP synthase F1 sector subunit beta, F-ATPase subunit beta

Organism: Escherichia coli K-12 MG1655
EC: 7.1.2.2
Location: Cell inner membrane; Peripheral membrane protein
General function: Involved in nucleotide binding
Specific function: Produces ATP from ADP in the presence of a proton gradient across the membrane. The catalytic sites are hosted primarily by the beta subunits

## Pathways
Oxidative phosphorylation (PW000919); purine nucleotides de novo biosynthesis (PW000910); purine nucleotides de novo biosynthesis 1435709748 (PW000960); purine nucleotides de novo biosynthesis 2 (PW002033)

## Reactions
ADP + Phosphate + 4 Hydrogen ion + Heme + Nickel(2+) + Iron chelate + Taurine + Molybdate + Magnesium + Fe3+ + Potassium + Polyamine + vitamin B12 + Sulfate + glycerol-3-phosphate + Phosphonate + D-Maltose <=> Adenosine triphosphate + 3 Hydrogen ion + Water (R00086; PMID 21988831)
Adenosine diphosphate + Phosphate + 4 Hydrogen ion + ADP <=> Water + 3 Hydrogen ion + Adenosine triphosphate

## Metabolites
Adenosine triphosphate; ADP; Hydrogen ion; Inorganic phosphate; Phosphate; Water

## Gene Ontology
Component: macromolecular complex; protein complex; proton-transporting ATP synthase complex, catalytic core F(1); proton-transporting two-sector ATPase complex; proton-transporting two-sector ATPase complex, catalytic domain
Function: adenyl nucleotide binding; adenyl ribonucleotide binding; ATP binding; binding; catalytic activity; cation transmembrane transporter activity; hydrogen ion transmembrane transporter activity; hydrogen ion transporting ATP synthase activity, rotational mechanism; hydrogen-exporting ATPase activity, phosphorylative mechanism; hydrolase activity; hydrolase activity, acting on acid anhydrides; hydrolase activity, acting on acid anhydrides, catalyzing transmembrane movement of substances; hydrolase activity, acting on acid anhydrides, in phosphorus-containing anhydrides; inorganic cation transmembrane transporter activity; ion transmembrane transporter activity; monovalent inorganic cation transmembrane transporter activity; nucleoside binding; nucleoside-triphosphatase activity; nucleotide binding; proton-transporting ATPase activity, rotational mechanism; purine nucleoside binding; pyrophosphatase activity; substrate-specific transmembrane transporter activity; transmembrane transporter activity; transporter activity
Process: ATP biosynthetic process; ATP metabolic process; ATP synthesis coupled proton transport; cellular nitrogen compound metabolic process; establishment of localization; hydrogen transport; metabolic process; nitrogen compound metabolic process; nucleobase, nucleoside and nucleotide metabolic process; nucleobase, nucleoside, nucleotide and nucleic acid metabolic process; nucleoside phosphate metabolic process; nucleotide metabolic process; proton transport; purine nucleoside triphosphate biosynthetic process; purine nucleoside triphosphate metabolic process; purine nucleotide biosynthetic process; purine nucleotide metabolic process; purine ribonucleoside triphosphate biosynthetic process; purine ribonucleoside triphosphate metabolic process; transport

## References
PMID 9278503, PMID 7686882, PMID 10570135, PMID 16738553, PMID 1832155, PMID 6301339, PMID 6285901, PMID 6277310, PMID 9298646, PMID 6272217, PMID 6395859, PMID 2889623